Mechanistic details of the action of membrane-associated catalase of tumor cells (A) Tight control of NO/peroxynitrite and HOCl signaling through membrane-associated catalase of tumor cells
Increasing the endogenous NO level causes catalase inactivation and reactivation of intercellular apoptosis signaling specifically in tumor cells. Georg Bauer. Redox Biol. 2015 Dec;6:353-371. PMC4564397, F3

Mechanistic details of the action of membrane-associated catalase of tumor cells (A) Tight control of NO/peroxynitrite and HOCl signaling through membrane-associated catalase of tumor cells. Membrane-associated NOX1 generates extracellular superoxide anions (#1) that form H2O2 after dismutation (#2). H2O2 is decomposed by membrane-associated catalase in a two step reaction, involving compound I (CATFeIV=O·+) as intermediate (#3 and #4). Thus catalase efficiently inhibits the HOCl signaling pathway as it prevents the generation of HOCl by peroxidase (#5) and subsequent HOCl/superoxide anion interaction and formation of apoptosis-inducing hydroxyl radicals (#6). The activity of arginase (#7), the concentration of its substrate arginine, the activity of NO synthase (NOS) (#8) and the activity of NO dioxygenase (NOD) (#9) determine the concentration of free NO (#10). Compound I of catalase (CATFeIV=O·+) oxidates NO to (#11) and thus counteracts NO-mediated inhibition of catalase (#12), as well as peroxynitrite formation through NO/superoxide anion interaction (#13). Residual peroxynitrite is decomposed by catalase in a two step reaction that involves the formation of compound I (#14 and # 15). Catalase-mediated oxidation of NO and decomposition of peroxynitrite prevent the formation of peroxynitrous acid (ONOOH) (#16) and its subseqent decomposition into NO2 and apoptosis-inducing hydroxyl radicals (#17). Thus catalase establishes a tight control of the NO/peroxynitrite signaling pathway. (B) Details of the interactions between NO and catalase. NOX-derived superoxide anions (#1) dismutate to H2O2 (#2) which reacts with native ferricatalase (CATFeIII), resulting in the formation of compound I (CATFeIV=O·+). Compound I is reduced to the inactive compound II (CATFeIV=O) by NO in a one electron transfer reaction (#4). The resultant nitrosonium ion (NO+) readily reacts with water (NO++H2O→2H+) (#5). Compound II reacts with a second molecule of NO (#6), which leads to the formation of and to the restoration of native ferricatalase. Taken together, the oxidation of NO by catalase follows the equation H2O2+2·NO→2H++2. The reaction between NO and superoxide anions results in the formation of peroxynitrite (ONOO−) (#7), which reacts with ferricatalase and leads to the formation of compound I (#8). If the concentration of NO is sufficiently high, catalase can be reversibly inhibited by NO through formation of an inactive CATFeIIINO complex (#9). Superoxide anions reactivate NO-inhibited catalase (#10), but also can cause inhibition of the enzyme (#11) either through reduction of compound I to the inactive compound II or through formation of inactive compound III (CATFeIIIO2·−).
